Reaction: 1,1-dichloro-2,2-bis(4-chlorophenyl)ethylene = 1-chloro-2,2-bis(4'-chlorophenyl)ethylene + chloride
Not balanced or not checked.

The same reaction in each source database:
- KEGG: 1,1-Dichloro-2,2-bis(4-chlorophenyl)ethylene + H+ <=> 1-Chloro-2,2-bis(4'-chlorophenyl)ethylene + Cl-
- KEGG: 1,1-Dichloro-2,2-bis(4-chlorophenyl)ethylene <=> 1-Chloro-2,2-bis(4'-chlorophenyl)ethylene + Cl-
- ModelSEED: H+ + DDE = Cl- + DDMU

Names: R05268
EC numbers: 1.97.1.-
Source identifiers: KEGG R05268, KEGG R05497, ModelSEED rxn03580
MetaNetX MNXR109441
